Drug: Eluvixtamab (USAN)
KEGG drug D12152

Properties:
  Formula: C2396H3620N658O764S15
  Exact mass: 54314.0451
  Mol weight: 54347.33
  Type: Peptide Monoclonal antibody
  Sequence: QVQLVQSGAE VKKPGESVKV SCKASGYTFT NYGMNWVKQA PGQGLEWMGW NTYTGEPTY ADKFQGRVTM TTDTSTSTAY MEIRNLGGDD TAVYYCARWS WSDGYYVYFD YWGQGTSVTV SSGGGGSGGG GSGGGGSDIV MTQSPDSLTV SLGERTTINC KSSQSVLDSS TNKNSLAWYQ QKPGQPPKLL LSWASTRESG IPDRFSGSGS GTDFTLTIDS PQPEDSATYY CQQSAHFPIT FGQGTRLEIK SGGGGSEVQL VESGGGLVQP GGSLKLSCAA SGFTFNKYAM NWVRQAPGKG LEWVARIRSK YNNYATYYAD SVKDRFTISR DDSKNTAYLQ MNNLKTEDTA VYYCVRHGNF GNSYISYWAY WGQGTLVTVS SGGGGSGGGG SGGGGSQTVV TQEPSLTVSP GGTVTLTCGS STGAVTSGNY PNWVQQKPGQ APRGLIGGTK FLAPGTPARF SGSLLGGKAA LTLSGVQPED EAEYYCVLWY SNRWVFGGGT KLTVLHHHHH H (Disulfide bridge: 22-96, 160-231, 278-354, 418-486)

Efficacy:
  Antineoplastic

Targets:
  CD33 (SIGLEC3)

Pathways of the targets:
  Hematopoietic cell lineage (hsa04640)

Classification:
  Target-based classification of drugs > Cell surface molecules and ligands > Cell adhesion molecules: Ig superfamiy > SIGLEC family > CD33 (SIGLEC3)

Comment:
  Treatment of acute myeloid leukemia (AML)

Cross-references:
  PubChem: 497620565
